Disease: Schimmelpenning-Feuerstein-Mims syndrome
KEGG disease H02628
Category: Congenital malformation

Schimmelpenning-Feuerstein-Mims syndrome is a rare multisystem disorder characterized by sebaceous nevus associated with extracutaneous abnormalities affecting the brain, eyes, and bones.

[Genes]
- KRAS (KRAS proto-oncogene, GTPase)
- NRAS (NRAS proto-oncogene, GTPase)
- HRAS (HRas proto-oncogene, GTPase)

[Pathways]
- PI3K-Akt signaling pathway (hsa04151)
- Ras signaling pathway (hsa04014)

[Classification]
- Human diseases in ICD-11 classification > 20 Developmental anomalies > Multiple developmental anomalies or syndromes > LD2D  Phakomatoses or hamartoneoplastic syndromes

[Cross-references]
- ICD-11: LD2D.Y
- MeSH: D054000
- OMIM: 163200

[References]
- Lena CP et al. Do you know this syndrome? Schimmelpenning-Feuerstein-Mims syndrome. An Bras Dermatol 94:227-229 (2019) doi:10.1590/abd1806-4841.20197661
- Hafner C and Groesser L. Mosaic RASopathies. Cell Cycle 12:43-50 (2013) doi:10.4161/cc.23108
- Groesser L et al. Postzygotic HRAS and KRAS mutations cause nevus sebaceous and Schimmelpenning syndrome. Nat Genet 44:783-7 (2012) PMID:22683711 [HRAS KRAS]
- Kuroda Y et al. A postzygotic NRAS mutation in a patient with Schimmelpenning syndrome. Am J Med Genet A 167A:2223-5 (2015) PMID:25914220 [NRAS]
